Pathway figure: Phosphorylation and collagen-related diseases
Paper: Post-translational modifications of collagen and its related diseases in metabolic pathways. Linghong Guo, et al. Acta Pharm Sin B. 2025 Apr;15(4). PMC12138068, F2
Possible Homo sapiens genes, matched automatically to the figure's text: DDR1, LRP5, LRP6, NLRC5, APC, IRF3, FOXM1, SMAD7, SMAD3, PEBP4, NR4A1, STAT3, STAT1, IL1B, TIMP1, SMAD2, MAT2B

Caption: Phosphorylation and collagen-related diseases. In the figure, the green arrow represents the promoting effect and the red line represents the inhibiting effect, showing the role of different drugs and genes in regulating protein phosphorylation levels in various pathways (A). TGF-β binds to the receptor to activate the downstream pathway, and phosphorylation of different Smads in the pathway promotes or inhibits collagen synthesis. (B) Phosphorylation of FAK, PI3K, c-MET, AKT, p38, JNK, ERK, and other proteins in the PI3K/AKT signaling pathway regulates collagen synthesis. (C) Phosphorylation of MEK, p38, ERK, JNK, PI3K, AKT, and other proteins in the MAPK signaling pathway regulates collagen synthesis. (D) Phosphorylation of JAKs, STAT, ERK, and other proteins in the JAK/STAT signaling pathway regulates collagen synthesis. (E) Phosphorylation of LRP5/6, IκB, NF-κB, FAK, and other proteins in NF-κB and Wnt signaling pathways regulates collagen synthesis
